Organism: Mus musculus

Ligands in cell-cell communication lists:
- F2 (Prothrombin): listed by Ding 2016
- Pros1 (Vitamin K-dependent protein S): listed by Ding 2016

Receptor: F5
Protein name: Coagulation factor V